Reaction: O2 + 2-Oxoglutarate + (-)-Jasmonic acid <-> CO2 + Succinate + 12-Hydroxyjasmonate (SABIO-RK)

Arabidopsis thaliana: With 2-oxoglutarate as one donor, and incorporation of one atom of oxygen into each donor (EC 1.14.11), JOX2 (Q9FFF6). Source: Structure-guided analysis of Arabidopsis JASMONATE-INDUCED OXYGENASE (JOX) 2 reveals key residues for recognition of jasmonic acid substrate by plant JOXs (PMID 33516967).
  2-Oxoglutarate + O2 + (-)-Jasmonic acid => Succinate + CO2 + 12-Hydroxyjasmonate; cofactor L-Ascorbate, Fe2+
  (-)-Jasmonic acid + O2 + 2-Oxoglutarate => Succinate + CO2 + 12-Hydroxyjasmonate; cofactor Fe2+, L-Ascorbate
  O2 + (-)-Jasmonic acid + 2-Oxoglutarate => 12-Hydroxyjasmonate + Succinate + CO2; cofactor L-Ascorbate, Fe2+
  (-)-Jasmonic acid + 2-Oxoglutarate + O2 => CO2 + Succinate + 12-Hydroxyjasmonate; cofactor L-Ascorbate, Fe2+
  2-Oxoglutarate + (-)-Jasmonic acid + O2 => Succinate + CO2 + 12-Hydroxyjasmonate; cofactor Fe2+, L-Ascorbate
  (-)-Jasmonic acid + 2-Oxoglutarate + O2 => 12-Hydroxyjasmonate + Succinate + CO2; cofactor L-Ascorbate, Fe2+
  O2 + (-)-Jasmonic acid + 2-Oxoglutarate => Succinate + CO2 + 12-Hydroxyjasmonate; cofactor Fe2+, L-Ascorbate
  2-Oxoglutarate + (-)-Jasmonic acid + O2 => 12-Hydroxyjasmonate + CO2 + Succinate; cofactor Fe2+, L-Ascorbate